PRR15: innate immunity interactions
Curated in InnateDB. Organism: Homo sapiens.

- APP physically associates with PRR15 (physical association). protein array, PMID 21832049